Relations of Homo sapiens DDC in HumanCyc, through Pathway Commons
These relations were computed from reaction records, so a cited paper may support only one of the underlying steps.

DDC catalyses a step that follows the step catalysed by SLC3A2 [PMID 4091266]; SLC7A5 [PMID 4091266]; SLC7A8 [PMID 4091266]; TYR [PMID 4091266].
DDC catalyses a step that precedes the step catalysed by COMT [PMID 1540578, 2590185, 4091266, 6693904, 7057187, 7082642 and 6 more].